homoserine kinase
EC 2.7.1.39
Class: Transferases > Transferring phosphorus-containing groups > Phosphotransferases with an alcohol group as acceptor
Systematic name: ATP:L-homoserine O-phosphotransferase
Also called: homoserine kinase (phosphorylating); HSK

## Reaction
ATP + L-homoserine = ADP + O-phospho-L-homoserine

## Reactions in KEGG
ATP + L-Homoserine <=> ADP + O-Phospho-L-homoserine (R01771)

## Substrates
ATP; L-homoserine

## Products
ADP; O-phospho-L-homoserine

## Pathways
Glycine, serine and threonine metabolism (map00260)
Cysteine and methionine metabolism (map00270)
Metabolic pathways (map01100)
Biosynthesis of secondary metabolites (map01110)
Microbial metabolism in diverse environments (map01120)

## Orthologs
phosphoserine / homoserine phosphotransferase (thrH, K02203)
homoserine kinase type II (thrB2, K02204)
homoserine kinase (thrB, K00872): budding yeast THR1; Arabidopsis HSK; E. coli thrB

## History
EC 2.7.1.39 created 1961

## References
FLAVIN M and SLAUGHTER C. Purification and properties of threonine synthetase of Neurospora. J Biol Chem 235:1103-8 (1960) PMID:13823379
Watanabe Y et al. Biosynthesis of threonine from homoserine. VI. Homoserine kinase. J Biochem (Tokyo) 44:299-307 (1957)
